Organism: Streptococcus agalactiae 2603V/R
Source: RegPrecise 3
Regulator type: RNA regulatory element
Size: 1 genes in 1 operons
Method: comparative genomics reconstruction; positions are relative to the first gene's start codon

Regulated operons:
Operon serS
  Element: TATAATAACCTTAAC... at -215 (score 75.1)
  serS (SAG0356): Seryl-tRNA synthetase (EC 6.1.1.11)

Regulon: T-box(Ser) regulon
Biological process: Amino acid metabolism
Effector: Ser-tRNA
Regulator family: RF00230
Regulog: T-box(Ser) - Streptococcaceae
